Reaction: ATP + L-Serine + tRNA(Ser) <-> Diphosphate + AMP + L-Seryl-tRNA(Ser) (SABIO-RK)